# SPAG11B
Organism: Homo sapiens
Protein name: Sperm-associated antigen 11B

Receptors in cell-cell communication lists:
- GPR55 (G protein-coupled receptor 55): listed by NicheNet v2